iJB785: genome-scale metabolic model of Synechococcus elongatus PCC 7942
A model in the BiGG Models knowledgebase.

The model has 849 reactions, 768 metabolites and 785 genes. Metabolites by compartment: cytosol 641, periplasm 56, extracellular space 47, carboxyzome 8, thylakoid membrane 8, thylakoid 6, cytosolic membrane 2.

Subsystems (reactions, genes):
- Murein Biosynthesis/Recycling: 59, 39
- Purine and Pyrimidine Biosynthesis: 51, 37
- Photosynthesis/respiration: 49, 134
- Extracellular exchange: 44, 0
- Fatty acid biosynthesis: 39, 13
- Transport: Inner Membrane: 38, 89
- Porphyrin and chlorophyll metabolism: 31, 29
- Transport: Outer Membrane: 30, 2
- Amino acid metabolism: Proline and Arginine metabolism: 27, 25
- Cofactor biosynthesis: Vitamin B12: 22, 28
- Phosphoglycerolipid metabolism: 22, 8
- Amino acid metabolism: Valine, Leucine and Isoleucine biosynthesis: 21, 11
- Amino acid metabolism: Cysteine and Methionine metabolism: 21, 27
- Amino acid metabolism: Phenylalanine, Tyrosine, Tryptophan biosynthesis: 20, 19
- Nucleotide sugar metabolism: 20, 20
- tRNA Charging: 20, 25
- Lipopolysaccharide/O-antigen Biosynthesis: 19, 27
- Cofactor biosynthesis: Folate biosynthesis: 18, 15
- Calvin cycle/Pentose phosphate pathway: 18, 25
- Carotenoid biosynthesis: 16, 10
- Cofactor biosynthesis: Biotin biosynthesis: 16, 17
- Glycolysis/Gluconeogenesis: 15, 19
- Terpenoid Biosynthesis: 15, 12
- Galactoglycerolipid metabolism: 14, 4
- Pyruvate metabolism/TCA Reactions: 14, 17
- Intracellular demand: 12, 0
- Cofactor biosynthesis: Nicotinate and Nicotinamide metabolism: 12, 9
- Biomass and maintenance functions: 11, 7
- Cofactor biosynthesis: Riboflavin biosynthesis: 11, 9
- Cofactor biosynthesis: Thiamine (B1): 11, 10
- Histidine Metabolism: 10, 9
- Amino acid metabolism: Glycine, Serine and Threonine metabolism: 10, 13
- Glycogen and sucrose metabolism: 10, 13
- Photorespiration/Glyoxylate Degredation: 10, 11
- Cofactor biosynthesis: Pantothenate and CoA biosynthesis: 10, 8
- Cofactor biosynthesis: Lipoate biosynthesis: 10, 10
- Phylloquinone biosynthesis: 9, 11
- Transport: carboxyzome: 7, 0
- Cofactor biosynthesis: Vitamin B6: 7, 7
- tRNA modification: queuosine: 7, 7
- Amino acid metabolism: Lysine biosynthesis: 6, 9
- Amino acid metabolism: Alanine, Aspartate and Glutamate metabolism: 6, 8
- Metabolism of other amino acids: Glutathione metabolism: 6, 8
- Nitrogen metabolism: 4, 3
- Plastoquinol biosynthesis: 4, 6
- Transport: Thylakoid Membrane: 3, 0
- Sulfolipid biosynthesis: 3, 2
- Inorganic Ion Transport and Metabolism: 3, 2
- Cofactor Regeneration: 3, 3
- Intracellular source/sink: 3, 0
- Inositol phosphate metabolism: 1, 1
- Amino acid metabolism: Asparagine metabolism: 1, 1

Biomass reaction Biomass objective function: 30 ATP + 0.0977 Biomass metabolite: glycogen and carbohydrates + 0.00119 Biomass metabolite: cofactors and ions + 0.0795 Cell wall component of biomass + 0.0073 DNA component of biomass + 0.159 Lipid component of biomass + 0.0197 Pigment component of biomass + 0.5112 Protein component of biomass + 0.1136 RNA component of biomass + 30 H2O => 30 ADP + 30 H+ + 30 Phosphate

Biomass reaction Biomass: cofactor pool: 0.0213 5-Methyltetrahydrofolate [cytosol] + 0.0043 Adenosylcobalamin [cytosol] + 0.022 Biotinyl 5 AMP [cytosol] + 0.016 Coenzyme A [cytosol] + 0.0214 Flavin adenine dinucleotide oxidized [cytosol] + 0.6518 Fe2+ [cytosol] + 0.6518 Iron (Fe3+) [cytosol] + 1.5013 1-O-(L-erythro-biopterin-2-yl)-a-glucose [cytosol] + 0.0213 Heme O C49H56FeN4O5 [cytosol] + 0.0013 Potassium [cytosol] + 0.022 Lipoate (protein bound) [cytosol] + 0.0214 5,10-Methylenetetrahydrofolate [cytosol] + 0.0001 Sodium [cytosol] + 0.1708 Nicotinamide adenine dinucleotide [cytosol] + 0.0043 Nicotinamide adenine dinucleotide - reduced [cytosol] + 0.0107 Nicotinamide adenine dinucleotide phosphate [cytosol] + 0.032 Nicotinamide adenine dinucleotide phosphate - reduced [cytosol] + 0.0169 Phylloquinone [cytosol] + 0.015 Plastoquinone [thylakoid membrane] + 0.0344 Putrescine [cytosol] + 0.022 Pyridoxal 5'-phosphate [cytosol] + 0.0213 Siroheme [cytosol] + 0.0736 Spermidine [cytosol] + 0.0214 5,6,7,8-Tetrahydrofolate [cytosol] + 0.0213 Thiamine diphosphate [cytosol] + 0.0096 Undecaprenyl diphosphate [cytosol] => Biomass metabolite: cofactors and ions [cytosol]